Pathway figure: NRAS Mutations May Be Involved in the Pathogenesis of Cutaneous Rosai Dorfman Disease: A Pilot Study
Paper: NRAS Mutations May Be Involved in the Pathogenesis of Cutaneous Rosai Dorfman Disease: A Pilot Study. Kuan-Jou Wu, et al. Biology (Basel). 2021 May;10(5):396. PMC8147632, F3

Caption: Our hypothetical thesis of molecular pathogenesis of cutaneous RDD. In MAPK/ERK pathway, a signaling cascade is initiated when ligands bind to two receptor tyrosine kinases (RTK) subunits and induce receptor dimerization. Adaptor proteins such as growth factor receptor binding protein 2 (GRB2) result in the recruitment of guanine nucleotide exchange factors (GEFs) such as Son of Sevenless (SOS) protein to the cell membrane. SOS then activates RAS by facilitating the small G proteins, including RAS subfamily GTPases such as HRAS, KRAS, and NRAS, to dissociate from GDP and bind to GTP. GPT-bound RAS then activates RAF, a subfamily of MAPKKK, which phosphorylates MEK (MAPKK). Phosphorylated MEK in turn activates ERK (MAPK). Activated ERK enters the nucleus, where it phosphorylates numerous nuclear transcription factors and modulates gene expression, which regulates many cellular processes, including cell proliferation, survival, differentiation, apoptosis, motility, and metabolism. When NRAS gene gets mutated, the signal pathway will lose its normal regulation, which activates the downstream cascade resulting in the proliferation of distinctive histiocytic cells in cutaneous RDD.
